Expression data mapped onto the KEGG pathway network
Iron Deprivation in Synechocystis: Inference of Pathways, Non-coding RNAs, and Regulatory Elements from Comprehensive Expression Profiling. Miguel A. Hernández-Prieto, et al. G3 (Bethesda). 2012 Dec;2(12):1475-1495. PMC3516471, Figure 8

Expression data mapped onto the KEGG pathway network. Protein-coding genes (circular nodes) differentially expressed under iron-limiting conditions were linked to their associated KEGG pathways. Genes are colored based on the expression level after 48 hr from the addition of DFB according the displayed color bar. Antisense RNAs (diamond shapes) differentially expressed were linked to the corresponding complementary gene. The whole network is displayed in (A). The yellow rectangle marks the part that is enlarged in (B) and includes carbon fixation, nitrogen reduction, and the photosynthesis systems. HCO3−, NO3−, NO2−, N2O, and NH3 metabolites are shown in (B) to highlight pathways discussed in the main text.

Automatic matches of the figure's words to Homo sapiens gene names (unchecked): PAK4, THADA, SLC17A5, ANAPC5, ANAPC15, PANK2, APC2, ANAPC4, CACNA1A, TFAP2A, CDC23, ANAPC10, CDC27, ATP6V0C, PI3, ANAPC7, PAK1, ANAPC2, PAK6, ATP5PO, ANAPC13, PAK2, CDC26, PAK3, CDC16, ANAPC16, MATN1, MT-CYB, ANAPC11, ANAPC1, PAK5, PRKG1
